Organism: Homo sapiens
Category: Drug Action

Compounds and other labels in the diagram:
Ticlopidine

Pathway: Ticlopidine Drug Metabolism Action Pathway (SMP0142671, PW144339)